Type: protein
Organism: Homo sapiens

Curated causal relations that act on it:
- [this protein] ([this protein]) up-regulates the activity of [this protein] by phosphorylation at Thr162 (SSKSKAYtVVGTPCY).
  Evidence (PMID 11864968; in vitro): Multimerization and autophosphorylation of [this protein] are important for its activation.Our data suggests that one site for [this protein] autophosphorylation may be Thr-210 within the activation loop.

Regulated entity: NEK8
Identifier: Q86SG6
Protein name: Serine/threonine-protein kinase Nek8